ARF17 regulon
Arabidopsis thaliana, ATRM (Arabidopsis Transcriptional Regulatory Map)

Regulator gene: AT1G77850, auxin response factor 17

Repressed targets (2):
- WES1 (AT4G27260), Auxin-responsive GH3 family protein: PMID 15829600
- DFL1 (AT5G54510), Auxin-responsive GH3 family protein: PMID 15829600
